Organism: Haemophilus parasuis SH0165
Source: RegPrecise 3
Regulator type: Transcription factor
Regulation mode: repressor
Size: 14 genes in 10 operons
Method: comparative genomics reconstruction; positions are relative to the first gene's start codon

Regulated operons:
Operon purM
  Site: ACGCAAACGTTTGCTT at -61 (score 6.3)
  purM (HAPS_0920): Phosphoribosylformylglycinamidine cyclo-ligase (EC 6.3.3.1)
Operon purC
  Site: TAGCAAACGTTTGCGT at -64 (score 6)
  purC (HAPS_1463): Phosphoribosylaminoimidazole-succinocarboxamide synthase (EC 6.3.2.6)
Operon rpiA-serA
  Site: ACGCAAACGTTTGCTT at -29 (score 6.3)
  rpiA (HAPS_1044): Ribose 5-phosphate isomerase A (EC 5.3.1.6)
  serA (HAPS_1043): D-3-phosphoglycerate dehydrogenase (EC 1.1.1.95)
Operon yjcD
  Site: GCGCAAACGATTGCTT at -173 (score 5.7)
  yjcD (HAPS_0140): Prediceted xanthine/uracil permease
Operon purL
  Site: ATGCAAACGTTTGCGT at -68 (score 6.1)
  purL (HAPS_1978): Phosphoribosylformylglycinamidine synthase, synthetase subunit (EC 6.3.5.3) / Phosphoribosylformylglycinamidine synthase, glutamine amidotransferase subunit (EC 6.3.5.3)
Operon glyA
  Site: ACGCAAACGATTACTT at -29 (score 5.7)
  glyA (HAPS_0379): Serine hydroxymethyltransferase (EC 2.1.2.1)
Operon purH
  Site: ACGCAAACGATTGCGT at -263 (score 6.1)
  purH (HAPS_0034): IMP cyclohydrolase (EC 3.5.4.10) / Phosphoribosylaminoimidazolecarboxamide formyltransferase (EC 2.1.2.3)
Operon purE-ansB-purK
  Site: AGGCAAACGTTTGCTT at -67 (score 5.9)
  purE (HAPS_0494): Phosphoribosylaminoimidazole carboxylase catalytic subunit (EC 4.1.1.21)
  ansB (HAPS_0495): L-asparaginase (EC 3.5.1.1)
  purK (HAPS_0496): Phosphoribosylaminoimidazole carboxylase ATPase subunit (EC 4.1.1.21)
Operon purD
  Site: ACGCAAACGTTTGCTT at -61 (score 6.3)
  purD (HAPS_1379): Phosphoribosylamine-glycine ligase (EC 6.3.4.13)
Operon cvpA-purF
  Site: ACGCAAACGTTTTCTT at -65 (score 6.1)
  cvpA (HAPS_0698): Colicin V production protein
  purF (HAPS_0697): Amidophosphoribosyltransferase (EC 2.4.2.14)

Regulon: PurR regulon
Biological process: Purine metabolism
Effector: Hypoxanthine; Guanine
Regulator family: LacI
Regulator locus tag: HAPS_0522
Regulog: PurR - Pasteurellales
